Organism: Yersinia pestis (strain Pestoides F)

Sub-pathway: CMP-3-deoxy-D-manno-octulosonate from 3-deoxy-D-manno-octulosonate and CTP
Step 1 of 1: 3-deoxy-manno-octulosonate cytidylyltransferase, gene kdsB (YPDSF_2295), UniProt A4TN08, EC 2.7.7.38
  3-deoxy-alpha-D-manno-oct-2-ulosonate + CTP = CMP-3-deoxy-beta-D-manno-octulosonate + diphosphate [RHEA:23448]
  Location: Cytoplasm
  Evidence for the pathway: by sequence model

Pathway: CMP-3-deoxy-D-manno-octulosonate biosynthesis (nucleotide-sugar biosynthesis) in Yersinia pestis (strain Pestoides F).
